Wnt signaling pathway
De novo transcriptomic analysis of the female and male adults of the blood fluke Schistosoma turkestanicum. Guo-Hua Liu, et al. Parasit Vectors. 2016;9:143. PMC4788885, Fig. 5

Wnt signaling pathway. Red background indicates up-regulated genes, green background indicates down-regulated genes

Candidate Homo sapiens genes, from OCR of the figure and alias matching: NLK, SMAD4, APC, CER1, SKP1, SIAH1, CUL1, RBX1, DAAM1, ROCK2, RHOA
